Curated chemical-gene interactions, Comparative Toxicogenomics Database
Organism: Homo sapiens

Effects on cell and tissue processes:
- ICI 118551 affects the reaction [the compound results in increased regulation of heart rate], in Cardiovascular System (PMID 10367588)
- the compound results in increased regulation of heart rate, in Cardiovascular System (PMID 10367588)

Compound: Prenalterol (MeSH D011294)
